ZNF587: pathway-derived functional interactions
Reactome functional interaction network. Organism: Homo sapiens.

ZNF587 is acted on by [expression control] BHLHE40, CEBPB, CTCF, EP300, FOSL2, FOXA1, FOXA2, HEY1, HNF4A, HNF4G, HSF1, JUND, MAFF, MAFK, MYC, RAD21, RFX5, RXRA, SIN3A, SP1, SREBF1, TCF7L2, USF1, USF2.